propamocarb
Pelophylax ridibundus, Comparative Toxicogenomics Database, MeSH C033205

Interactions in context:
- [propamocarb co-treated with mancozeb] results in decreased activity of ACHE protein (PMID 18585479)
- [propamocarb co-treated with mancozeb] results in decreased activity of SOD1 protein (PMID 18585479)
- [propamocarb co-treated with mancozeb] results in decreased activity of SOD2 protein (PMID 18585479)
